EGFR-upregulated LIFR promotes SUCLG2-dependent castration resistance and neuroendocrine differentiation of prostate cancer.
Source: Biofactoid, through Pathway Commons. Organism: Homo sapiens.
Genes (3): EGFR, STAT3, SUCLG2
Small molecules (1): androsta-1,4-diene-3,17-dione
Pathway Commons derived these pairs by rule from the database's reactions. Any PMIDs belong to those reactions, and may not test the pair.

Network:
androsta-1,4-diene-3,17-dione affects EGFR.
STAT3 controls expression of SUCLG2.